BPNT1 (Homo sapiens): relations recorded in Comparative Toxicogenomics Database
This database curates links between chemicals and genes. Its gene-to-gene pairs are inferred by rule, often only because both genes are linked to the same chemical, so the cited papers may not show a direct effect.

BPNT1 has its expression controlled by PON1 [PMID 21673326].
BPNT1 has its state changed by OGA.
BPNT1 is affected by Arsenic [PMID 25304211]; Lactic Acid [PMID 30851411]; aristolochic acid A [PMID 33212167]; atrazine [PMID 22378314]; bisphenol A [PMID 37567409]; cisplatin [PMID 27392435]; cyclosporin A [PMID 20106945, 25562108]; dicrotophos [PMID 28302478]; enzyme inhibitor [PMID 23301498]; ivermectin [PMID 32959892]; methylmercury chloride [PMID 23458150, 28001369]; nickel atom [PMID 23195993]; paracetamol [PMID 21420995, 27761495, 29067470]; silicon dioxide [PMID 23806026]; sunitinib [PMID 31533062]; valproic acid [PMID 23179753, 27188386]; vorinostat [PMID 27188386].